L-ornithine + 2-oxoglutarate + O2 = (3S)-3-hydroxy-L-ornithine + succinate + CO2
Rhea reaction RHEA:40931

Left side:
- L-ornithine [L-ornithinium(1+)]: CHEBI:46911; formula C5H13N2O2, charge 1; SMILES [NH3+]CCC[C@H]([NH3+])C(=O)[O-]
- 2-oxoglutarate [2-oxoglutarate(2−)]: CHEBI:16810; formula C5H4O5, charge -2; SMILES O=C([O-])CCC(=O)C(=O)[O-]
- O2 [dioxygen]: CHEBI:15379; formula O2, charge 0; SMILES O=O
Right side:
- (3S)-3-hydroxy-L-ornithine [(3S)-3-hydroxy-L-ornithine(1+)]: CHEBI:77411; formula C5H13N2O3, charge 1; SMILES [NH3+]CC[C@H](O)[C@H]([NH3+])C(=O)[O-]
- succinate [succinate(2−)]: CHEBI:30031; formula C4H4O4, charge -2; SMILES O=C([O-])CCC(=O)[O-]
- CO2 [carbon dioxide]: CHEBI:16526; formula CO2, charge 0; SMILES O=C=O
Reaction SMILES (left to right): [NH3+]CCC[C@H]([NH3+])C(=O)[O-].O=C([O-])CCC(=O)C(=O)[O-].O=O>>[NH3+]CC[C@H](O)[C@H]([NH3+])C(=O)[O-].O=C([O-])CCC(=O)[O-].O=C=O
Status: approved, chemically balanced.
Comment: Submitter: Carine Vaxelaire (CEA) Published in: "Synthesis of mono- and dihydroxylated amino acids with new alpha-ketoglutarate-dependent dioxygenases: biocatalytic oxidation of C-H bonds." Baud D., Saaidi P.-L., Monfleur A., Harari M., Cuccaro J., Fossey A., Besnard M., Debard A., Mariage A., Pellouin V., Petit J.-L., Salanoubat M., Weissenbach J., de Berardinis V., Zaparucha A. ChemCatChem 6:3012-3017(2014)

Enzymes curated in Swiss-Prot (1 proteins, 1 organisms):
- Catenulispora acidiphila (strain DSM 44928 / JCM 14897 / NBRC 102108 / NRRL B-24433 / ID139908): Caci_3456, L-ornithine/L-arginine 3-hydroxylase (C7Q942; experimental)
